MNXR124084: E1 ubiquitin-activating enzyme

Reaction: diphosphate + an [E1 ubiquitin-activating enzyme]-S-ubiquitinyl-L-cysteine + AMP = an [E1 ubiquitin-activating enzyme]-L-cysteine + a [ubiquitin] C-terminal glycine + ATP
Not balanced or not checked.
Compounds:
- diphosphate (MNXM11; chebi:33019), HO7P2, charge -3, SMILES [H]OP(=O)([O-])OP(=O)([O-])[O-]
- an [E1 ubiquitin-activating enzyme]-S-ubiquitinyl-L-cysteine (MNXM146367; metacycM:S-ubiquitinyl-UAP-E1-L-cysteine), C5H7N2O2S*3, charge 0, SMILES [*]NCC(=O)SC[C@H](N[*])C([*])=O
- AMP (MNXM728294; chebi:456215), C10H12N5O7P, charge -2, SMILES NC1=NC=NC2=C1N=CN2[C@@H]1O[C@H](COP(=O)([O-])[O-])[C@@H](O)[C@H]1O
- an [E1 ubiquitin-activating enzyme]-L-cysteine (MNXM146365; metacycM:Ubiquitin-activating-protein-E1-L-cys), C3H5NOS*2, charge 0, SMILES [*]N[C@@H](CS)C([*])=O
- a [ubiquitin] C-terminal glycine (MNXM147965; metacycM:Ubiquitin-C-Terminal-Glycine), C2H3NO2*, charge -1, SMILES [*]NCC(=O)[O-]
- ATP (MNXM3; chebi:30616), C10H12N5O13P3, charge -4, SMILES NC1=NC=NC2=C1N=CN2[C@@H]1O[C@H](COP(=O)([O-])OP(=O)([O-])OP(=O)([O-])[O-])[C@@H](O)[C@H]1O
EC numbers: 6.2.1.45 (E1 ubiquitin-activating enzyme)

The same reaction in each source database:
- MetaCyc UBIQUITIN--PROTEIN-LIGASE-RXN: an [E1 ubiquitin-activating enzyme]-L-cysteine + a [ubiquitin] C-terminal glycine + ATP => an [E1 ubiquitin-activating enzyme]-S-ubiquitinyl-L-cysteine + AMP + diphosphate
